Possible Homo sapiens genes, matched automatically to the figure's text: BID, BAX, ENDOG, TRAF2, TRADD, FADD

Caption: The extrinsic or death receptor-mediated pathway is mediated by sequential engagement of specific ligands such as FasL, TNF-α, TRAIL, and TWEAK with cognate receptors, formation of the death-inducing signaling complex, and activation of initiator caspases 8 and/or 10. In type I cells, caspase 8 activates effector caspases 3, 6 or 7, while in type II cells, caspase 8 truncates pro-apoptotic Bid and engages the mitochondria. The intrinsic or mitochondrial pathway is initiated by Bax/Bak-induced mitochondrial membrane permabilization and mitochondria-tocytosol release of apoptogenic factors in response to apoptotic stimuli such as xenobiotics, reactive oxygen/nitrogen species, or UV radiation. The apoptogenic factors mediate caspase-dependent and independent apoptotic signaling within the cytosol. Cytochrome c-Apaf-1 apoptosome complex activates pro-caspase 9, the initiator caspase for downstream activation of caspases 3, 6, or 7 that execute the final steps of apoptosis. The apoptotic signal is further enhanced by apoptogenic Smac/Diablo and Omi/HtrA2 that neutralize caspase inhibitors. In caspase-independent signaling, pro-apoptotic AIF and endonuclease G are translocated to the nucleus and induce DNA fragmentation. AIF: apoptosis inducing factor; Apaf-1: apoptotic protease-activating factor-1; Bax/Bak, pro-apoptotic proteins; Bid, BH3-only pro-apoptotic protein; cyt c: cytochrome c; DISC: death-inducing signaling complex; endoG, endonuclease G; FADD: Fas-associated death domain; FasL: Fas ligand; IAPs: inhibitors of apoptosis proteins; Omi/HtrA2: high temperature requirement A2 serine protease; Smac, second mitochondria-derived activator of caspases; tBid, truncated form of Bid; TNF-α: tumor necrosis factor-α; TRAIL: TNF-related apoptosis-inducing ligand; TRADD: TNF receptor-associated death domain; TRAF-2: TNF receptor-associated factor-2.
Paper: Glutathione and modulation of cell apoptosis. Magdalena L. Circu, et al. Biochim Biophys Acta. ;1823(10):1767-1777. PMC3437743, F1
Pathway figure: Glutathione and modulation of cell apoptosis
